Caption: Metformin: A multi-faceted immuno-metabolic adjuvant for cancer immunotherapy. (a). Evidences. The anti-diabetic agent metformin might serve as an archetype immuno-metabolic adjuvant capable of simultaneously regulating, in the appropriate direction and intensity, antitumor immunity-related metabolic checkpoints not only in T-cells, cancer cells and associated immune suppressor cells of the TME, but also in the gut microbiota and its systemic effects on host metabolism. The capacity to improve the metabolic competence of T-cell immune surveillance, suppress the metabolic traits of immunosuppressive cell subsets in the TME, prevent both the constitutive and the inflammation (IFNγ)-inducible expression of immune checkpoint receptors in cancer cells, and shift the gut microbiota composition towards specific commensal microbes might optimize the effectiveness of cancer immunotherapy. Further studies are needed to determine the effects of metformin on tumor antigen cross-presentation by dendritic cells and tumor cell lysis by natural killer cells. (b). Mechanisms. As a consequence of the metformin-mediated inhibition of mitochondrial electron transfer, metformin is able to activate a variety of AMPK-dependent and -independent signaling pathways through which it facilitates the inhibition of mTOR, inhibits the inflammatory pathway, and lastly disturbs inflammation, cellular survival, stress defense, protein synthesis, autophagy, and epigenetic reprogramming .– Downstream of these major biological outcomes, metformin might have the capacity to impact all the cancer-immune system interactions constituting the so-called “cancer immunogram”. Metformin might lead to systemically decreased levels of pro-inflammatory soluble inhibitors (e.g., serum levels of C-reactive protein and IL-6–), which are known to drive tumor-associated inflammation, impair T cell-mediated tumor control, and associate with poor outcomes in response to ICIs (1). Metformin might increase tumor sensitivity to immune effectors by augmenting the levels of major histocompatibility complex (MHC) class I antigens (2), which might impact also tumor foreignness by helping T-cells to recognize neoantigens (3). Metformin might alter the general performance of immune system via modification of the microbiome (4), specifically by changing microbial folate and serine/methionine metabolism.– Metformin might reverse an inhibitory tumor metabolism by remodeling the hypoxic TME via reduction of intratumoral hypoxia (5), a key driver of poor outcomes upon ICIs. Metformin might sustain or restore the infiltration of tumor-reactive T-cells into the tumor (6) by preventing the occurrence of dysfunctional states characterized by impaired activity and proliferative activity, increase apoptotic rate, and reduced production of effector cytokines (i.e., T-cell exhaustion). Metformin might alter the expression profile of immune checkpoints (7) such as PD-L1 in the tumor compartment [37, ], thus suggesting that a combination of metformin-CTLA-4 blockade might have the potential to increase the efficacy of cancer immunotherapy.
Paper: Metformin as an archetype immuno-metabolic adjuvant for cancer immunotherapy. Sara Verdura, et al. Oncoimmunology. 2019;8(10):e1633235. PMC6791450, F1
Pathway figure: Metformin: A multi-faceted immuno-metabolic adjuvant for cancer immunotherapy
